A KEGG ortholog group

[Pathways]
Platinum drug resistance (map01524)

[Diseases]
BILU syndrome (H02574)

[Functional classification]
KEGG Orthology (KO) > Brite Hierarchies > Protein families: genetic information processing > DNA replication proteins
KEGG Orthology (KO) > Brite Hierarchies > Protein families: genetic information processing > Chromosome and associated proteins
Enzymes > 5. Isomerases > 5.6  Isomerases altering macromolecular conformation > 5.6.2  Enzymes altering nucleic acid conformation > 5.6.2.2  DNA topoisomerase (ATP-hydrolysing)
DNA replication proteins > Eukaryotic type > DNA Topoisomerases
Chromosome and associated proteins > Eukaryotic type > Chromosome condensation proteins > Other regulators of chromosome condensation
Chromosome and associated proteins > Eukaryotic type > Centrosome formation proteins > Centriole proteins

Name of this ortholog: DNA topoisomerase II
KEGG ortholog K03164
Symbol: TOP2
EC: 5.6.2.2

[Genes in model organisms]
Homo sapiens (human): TOP2A, TOP2B
Mus musculus (house mouse): Top2a, Top2b
Drosophila melanogaster (fruit fly): Top2
Caenorhabditis elegans (nematode): top-2, R05D3.12, cin-4
Saccharomyces cerevisiae (budding yeast): TOP2
Arabidopsis thaliana (thale cress): TOPII
Rattus norvegicus (rat): Top2a, Top2b
Danio rerio (zebrafish): top2a, top2b
Schizosaccharomyces pombe (fission yeast): top2
Oryza sativa japonica (Japanese rice): 4330426

[Cross-references]
COG: COG0187 COG0188
GO: 0003918

[References]
Tsai-Pflugfelder M et al. Cloning and sequencing of cDNA encoding human DNA topoisomerase II and localization of the gene to chromosome region 17q21-22. Proc Natl Acad Sci U S A 85:7177-81 (1988) PMID:2845399
Kitagawa H et al. The chromatin-remodeling complex WINAC targets a nuclear receptor to promoters and is impaired in Williams syndrome. Cell 113:905-17 (2003) doi:10.1016/S0092-8674(03)00436-7
